A biosynthetic gene cluster
Organism: Penicillium oxalicum 114-2 (NCBI taxon 933388)
Biosynthetic class: NRPS, Type I; PKS
Locus: KB644411.1, positions 2193562-2264617
Annotation: completeness unknown, quality questionable.

Genes, in cluster order
- PDE_04008 (EPS29061.1): hypothetical protein. predicted role: transport
- PDE_04009 (EPS29062.1): hypothetical protein
- PDE_04010 (EPS29063.1): hypothetical protein
- PDE_04011 (EPS29064.1): hypothetical protein
- PDE_04012 (EPS29065.1): hypothetical protein
- PDE_04014 (EPS29066.1): hypothetical protein
- PDE_04015 (EPS29067.1): hypothetical protein. predicted role: biosynthetic, additional; domains p450
- PDE_04016 (EPS29068.1): hypothetical protein. predicted role: biosynthetic, additional; domains p450
- PDE_04017 (EPS29069.1): hypothetical protein. predicted role: biosynthetic; domain order PKS_KS(Iterative-KS) - PKS_AT - PKS_DH - cMT - PKS_KR - PKS_PP - Condensation_LCL - AMP-binding - PCP - TD
- PDE_04019 (EPS29070.1): hypothetical protein
- PDE_04020 (EPS29071.1): hypothetical protein. predicted role: biosynthetic, additional; domain order PKS_ER
- PDE_04021 (EPS29072.1): hypothetical protein
- PDE_04022 (EPS29073.1): hypothetical protein. predicted role: other
- PDE_04023 (EPS29074.1): hypothetical protein
- PDE_04024 (EPS29075.1): hypothetical protein. domain order Aminotran_4
- PDE_04025 (EPS29076.1): hypothetical protein. predicted role: biosynthetic, additional; domains p450
- PDE_04026 (EPS29077.1): hypothetical protein
- PDE_04027 (EPS29078.1): hypothetical protein. predicted role: biosynthetic, additional; domains Abhydrolase_6
- PDE_04028 (EPS29079.1): hypothetical protein. predicted role: biosynthetic, additional; domain order PKS_ER
- PDE_04029 (EPS29080.1): hypothetical protein

Assembly line
Module Unk01 on PDE_04017 (NRPS type1): adenylation selecting (S,E)-2-amino-4-decenoic acid [Structure-based inference; Knock-out studies]

References: PMID 28365998, doi:10.1021/jacs.7b02432

This cluster makes oxaleimide C (MIBiG BGC0001724).

Compounds
- oxaleimide C: bioactivity: cytotoxic at 5.0 µg/mL